Organism: Prochlorococcus marinus subsp. pastoris (strain CCMP1986 / NIES-2087 / MED4)

Sub-pathway: L-arginine from L-ornithine and carbamoyl phosphate
Step 1 of 3: Ornithine carbamoyltransferase, gene argF (PMM1263), UniProt Q7V0J3, EC 2.1.3.3
  carbamoyl phosphate + L-ornithine = L-citrulline + phosphate + H(+) [RHEA:19513]
  Location: Cytoplasm
  Function: Reversibly catalyzes the transfer of the carbamoyl group from carbamoyl phosphate (CP) to the N(epsilon) atom of ornithine (ORN) to produce L-citrulline.
  Evidence for the pathway: by sequence model
Step 2 of 3: Argininosuccinate synthase, gene argG (PMM1707), UniProt Q7UZG0, EC 6.3.4.5
  L-citrulline + L-aspartate + ATP = 2-(N(omega)-L-arginino)succinate + AMP + diphosphate + H(+) [RHEA:10932]
  Location: Cytoplasm
  Evidence for the pathway: by sequence model
Step 3 of 3: Argininosuccinate lyase, gene argH (PMM0012), UniProt Q7TUI1, EC 4.3.2.1
  2-(N(omega)-L-arginino)succinate = fumarate + L-arginine [RHEA:24020]
  Location: Cytoplasm
  Evidence for the pathway: by sequence model

Sub-pathway: L-ornithine and N-acetyl-L-glutamate from L-glutamate and N(2)-acetyl-L-ornithine (cyclic)
Step 1 of 1: Arginine biosynthesis bifunctional protein ArgJ, gene argJ (PMM0050), UniProt Q7V3M5, EC 2.3.1.35, 2.3.1.1
  N(2)-acetyl-L-ornithine + L-glutamate = N-acetyl-L-glutamate + L-ornithine [RHEA:15349]
  L-glutamate + acetyl-CoA = N-acetyl-L-glutamate + CoA + H(+) [RHEA:24292]
  Location: Cytoplasm
  Evidence for the pathway: by sequence model

Sub-pathway: N(2)-acetyl-L-ornithine from L-glutamate
Step 1 of 4: Arginine biosynthesis bifunctional protein ArgJ, gene argJ (PMM0050), UniProt Q7V3M5, EC 2.3.1.35, 2.3.1.1
  N(2)-acetyl-L-ornithine + L-glutamate = N-acetyl-L-glutamate + L-ornithine [RHEA:15349]
  L-glutamate + acetyl-CoA = N-acetyl-L-glutamate + CoA + H(+) [RHEA:24292]
  Location: Cytoplasm
  Evidence for the pathway: by sequence model
Step 2 of 4: Acetylglutamate kinase, gene argB (PMM0499), UniProt Q7TUD1, EC 2.7.2.8
  N-acetyl-L-glutamate + ATP = N-acetyl-L-glutamyl 5-phosphate + ADP [RHEA:14629]
  Location: Cytoplasm
  Function: Catalyzes the ATP-dependent phosphorylation of N-acetyl-L-glutamate.
  Evidence for the pathway: by sequence model
Step 3 of 4: N-acetyl-gamma-glutamyl-phosphate reductase, gene argC (PMM0892), UniProt Q7V1H9, EC 1.2.1.38
  N-acetyl-L-glutamate 5-semialdehyde + phosphate + NADP(+) = N-acetyl-L-glutamyl 5-phosphate + NADPH + H(+) [RHEA:21588]
  Location: Cytoplasm
  Function: Catalyzes the NADPH-dependent reduction of N-acetyl-5-glutamyl phosphate to yield N-acetyl-L-glutamate 5-semialdehyde.
  Evidence for the pathway: by sequence model
Step 4 of 4: Acetylornithine aminotransferase, gene argD (PMM1301), UniProt Q7V0G0, EC 2.6.1.11
  N(2)-acetyl-L-ornithine + 2-oxoglutarate = N-acetyl-L-glutamate 5-semialdehyde + L-glutamate [RHEA:18049]
  Cofactors: pyridoxal 5'-phosphate
  Location: Cytoplasm
  Evidence for the pathway: by sequence model

Pathway: L-arginine biosynthesis (amino-acid biosynthesis) in Prochlorococcus marinus subsp. pastoris (strain CCMP1986 / NIES-2087 / MED4).
